Organism: Homo sapiens
Source: OmniPath curated transcription factor targets

Targets, with the resources that list them (2):
- NQO1 (NAD(P)H quinone dehydrogenase 1): CollecTRI, ExTRI, GOA, NTNU.Curated, SIGNOR; PMID 15385560
- PLA2G7 (phospholipase A2 group VII): CollecTRI, ExTRI, NTNU.Curated, SIGNOR; PMID 22247257

Transcription factor: NFE2L3 (NFE2 like bZIP transcription factor 3)
